OptFlux repository model iCM925: Purine and Pyrimidine Biosynthesis
Organism: an organism that the file does not name
1 reaction and 1 gene.

1. GAR transformylase-T (GART), EC 2.1.2, 2.1.2.-
   atp + for + gar => adp + fgam + h + pi  (cytoplasm)
   Genes: Cbei_1058